Organism: Burkholderia lata (strain ATCC 17760 / DSM 23089 / LMG 22485 / NCIMB 9086 / R18194 / 383)

Member: Bifunctional protein GlmU, gene glmU (Bcep18194_A6330), UniProt Q39C92, EC 2.7.7.23, 2.3.1.157
  alpha-D-glucosamine 1-phosphate + acetyl-CoA = N-acetyl-alpha-D-glucosamine 1-phosphate + CoA + H(+) [RHEA:13725]
  N-acetyl-alpha-D-glucosamine 1-phosphate + UTP + H(+) = UDP-N-acetyl-alpha-D-glucosamine + diphosphate [RHEA:13509]
  Cofactors: Mg(2+)
  Location: Cytoplasm
  Evidence for the pathway: by sequence model
Member: Lipid-A-disaccharide synthase, gene lpxB (Bcep18194_A5316), UniProt Q39F56, EC 2.4.1.182
  a lipid X + a UDP-2-N,3-O-bis[(3R)-3-hydroxyacyl]-alpha-D-glucosamine = a lipid A disaccharide + UDP + H(+) [RHEA:67828]
  Evidence for the pathway: by sequence model
Member: UDP-3-O-acylglucosamine N-acyltransferase, gene lpxD (Bcep18194_A5319), UniProt Q39F53, EC 2.3.1.191
  a UDP-3-O-[(3R)-3-hydroxyacyl]-alpha-D-glucosamine + a (3R)-hydroxyacyl-[ACP] = a UDP-2-N,3-O-bis[(3R)-3-hydroxyacyl]-alpha-D-glucosamine + holo-[ACP] + H(+) [RHEA:53836]
  Evidence for the pathway: by sequence model

Pathway: LPS lipid A biosynthesis (bacterial outer membrane biogenesis) in Burkholderia lata (strain ATCC 17760 / DSM 23089 / LMG 22485 / NCIMB 9086 / R18194 / 383).
